Caption: Schematic illustration of androgens/AR interaction, intracellular pathway, and molecular targets of androgen deprivation therapies (ADT). One important group of ADT drugs are the LHRH analogs. They reduce the release of LH, which promotes TST production by the testis. The other important groups are the anti-androgens, either involved in blocking androgens at the synthesis level or involved in interfering with androgen/AR binding (AR blockers). LH, luteinizing hormone; LHRH, LH releasing hormone; DHEA, dehydroepiandrosterone; AD, androstenedione; TST, testosterone; DHT, dihydrotestosterone; A, androgens; AR, androgen receptor.
Paper: Influence of Androgens on Immunity to Self and Foreign: Effects on Immunity and Cancer. Isabel Ben-Batalla, et al. Front Immunol. 2020;11:1184. PMC7346249, F2
Pathway figure: Androgens/AR interaction, intracellular pathway, and molecular targets of androgen deprivation therapies (ADT)
